EC 2.4.1.16: chitin synthase

Other names: chitin-UDP acetyl-glucosaminyl transferase
Class: Transferases (EC 2.-.-.-) > Glycosyltransferases (EC 2.4.-.-) > Hexosyltransferases (EC 2.4.1.-)
Reaction catalysed:
- [(1->4)-N-acetyl-beta-D-glucosaminyl](n) + UDP-N-acetyl-alpha-D-glucosamine = [(1->4)-N-acetyl-beta-D-glucosaminyl](n+1) + UDP + H(+)
Rhea reactions: [(1->4)-N-acetyl-beta-D-glucosaminyl](n) + UDP-N-acetyl-alpha-D-glucosamine = [(1->4)-N-acetyl-beta-D-glucosaminyl](n+1) + UDP + H(+) (RHEA:16637)
Comments:
- Converts UDP-N-acetyl-D-glucosamine into chitin and UDP.
Cofactors recorded on its proteins: Mn(2+) (1)

Swiss-Prot proteins (135 in 43 organisms):
- Ajellomyces capsulatus (Darling's disease fungus) (Histoplasma capsulatum): CHS1 (P30576), CHS2 (P30577), CHS3 (P30578)
- Ajellomyces dermatitidis (Blastomyces dermatitidis): CHS1 (P30579), CHS2 (P30580)
- Ampelomyces quisqualis (Powdery mildew agent): CHSA (Q12564)
- Aspergillus fumigatus (Neosartorya fumigata): chsE (P97995)
- Aspergillus fumigatus (strain ATCC MYA-4609 / CBS 101355 / FGSC A1100 / Af293) (Neosartorya fumigata): chsC (Q92197), chsD (P78746), chsG (P54267), chsE (Q4X0H6), csmB (Q4X0H7)
- Aspergillus nidulans (Emericella nidulans): csmA (O13281)
- Aspergillus nidulans (strain FGSC A4 / ATCC 38163 / CBS 112.46 / NRRL 194 / M139) (Emericella nidulans): chsA (P30584), chsB (Q00757), chsC (P30583), chsD (P78611), csmA (G5EB74), csmB (C8V173)
- Aspergillus niger: chs1 (P30581), chs2 (P30582)
- Aspergillus niger (strain ATCC MYA-4892 / CBS 513.88 / FGSC A1513): chsA (A2QNG6), chsB (A2QU15), chsC (A2R2G5), chsD (A2QTJ1), chsE (A2R0Z5), chsF (A2QHC2), chsG (A2QRA0), csmA (A2QC57), csmB (A2QC55)
- Aspergillus oryzae (strain ATCC 42149 / RIB 40) (Yellow koji mold): chsZ (Q2UF72), chsB (Q2U834), chsC (Q2U0G5), chsY (Q2UF71)
- Botrytis cinerea (Noble rot fungus) (Botryotinia fuckeliana): chs1 (P49603)
- Caenorhabditis elegans: chs-1 (G5ECD6), chs-2 (G5EBQ8)
- Candida albicans (Yeast): CHS1 (P23316), CHS2 (P30572), CHS3 (P30573)
- Colletotrichum graminicola (Maize anthracnose fungus) (Glomerella graminicola): chsA (Q86ZE3)
- Cryptococcus neoformans (strain H99 / ATCC 208821 / CBS 10515 / FGSC 9487) (Cryptococcus neoformans var. grubii serotype A): CHS7 (J9VMX7), CHS1 (O13356), CHS2 (J9VQ06), CHS3 (J9VXM5), CHS4 (J9VF17), CHS6 (J9VWT0), CHS8 (J9VGT6), CHS5 (J9VNT4)
- Encephalitozoon cuniculi (strain GB-M1) (Microsporidian parasite): CHS1 (Q8SSI7)
- Exophiala dermatitidis (Black yeast-like fungus) (Wangiella dermatitidis): CHS1 (P30600), CHS2 (P30601), CHS3 (P30602), CHS4 (Q9Y795), CHS5 (Q8TGV2)
- Exophiala dermatitidis (strain ATCC 34100 / CBS 525.76 / NIH/UT8656) (Black yeast) (Wangiella dermatitidis): CHS1 (H6CA42), CHS2 (H6C2T9), CHS3 (H6C4I7), CHS4 (H6C7U6), CHS5 (H6CAN5)
- Exophiala exophialae (Black yeast-like fungus) (Phaeococcomyces exophialae): CHS1 (P30590), CHS2 (P30591)
- Exophiala jeanselmei (Dematiaceous fungus) (Phialophora jeanselmei): CHS1 (P30585), CHS2 (P30586), CHS3 (P30587)
- Fusarium oxysporum f. sp. lycopersici (strain 4287 / CBS 123668 / FGSC 9935 / NRRL 34936) (Fusarium vascular wilt of tomato): chs1 (A0A0J9UR41), chs2 (A0A0J9VGQ5), chs3 (A0A0J9VPT0), chsVb (A0A0J9UR47), chsV (A0A0J9UMG2)
- Gibberella zeae (strain ATCC MYA-4620 / CBS 123657 / FGSC 9075 / NRRL 31084 / PH-1) (Wheat head blight fungus) (Fusarium graminearum): CHS7 (A0A1C3YIF8), CHS1 (I1S0T9), CHS2 (A0A0E0RU58), CHS3A (A0A1C3YMT2), CHS3B (I1S097), CHS4 (A0A0E0RQ52), CHS6 (I1RE72), CHS8 (A0A0E0S977), CHS5 (I1RE84)
- Meloidogyne artiellia (British root-knot nematode worm): Q8T5G8
- Metarhizium acridum (strain CQMa 102): ChsVII (E9EFJ0), ChsI (E9EDR6), ChsII (E9EE69), ChsIII (E9E1W3), ChsIV (E9ECB5), ChsVI (E9EFH8), ChsV (E9EFJ1)
- Mucor circinelloides f. lusitanicus (Mucor racemosus var. lusitanicus): CHS1 (Q12632)
- Mycosarcoma maydis (Corn smut fungus) (Ustilago maydis): CHS7 (Q4P333), CHS1 (P30598), CHS2 (P30599), CHS3 (Q99126), CHS4 (Q99127), CHS5 (O13394), CHS6 (O13395), CHS8 (Q4P9K9)
- Neurospora crassa (strain ATCC 24698 / 74-OR23-1A / CBS 708.71 / DSM 1257 / FGSC 987): chs-1 (P29070), chs-2 (P30589), chs-3 (P30588), chs-4 (Q01285)
- Paracoccidioides brasiliensis: CHS2 (Q92444)
- Phycomyces blakesleeanus (strain ATCC 8743b / DSM 1359 / FGSC 10004 / NBRC 33097 / NRRL 1555): chs1 (P87073)
- Phytophthora sojae (strain P6497) (Soybean stem and root rot agent) (Phytophthora megasperma f. sp. glycines): CHS1 (G4Z2L3), CHS2 (G4YM00)
- Pyricularia grisea (Crabgrass-specific blast fungus) (Magnaporthe grisea): csm1 (O93809)
- Pyricularia oryzae (strain 70-15 / ATCC MYA-4617 / FGSC 8958) (Rice blast fungus) (Magnaporthe oryzae): CHS7 (G4N553), CHS1 (G4MVT6), CHS2 (G4NIR3), CHS3 (G4N1B2), CHS4 (O13353), CHS5 (G4N0X3), CHS6 (G4N0X4)
- Rhinocladiella atrovirens: CHS1 (P30592), CHS2 (P30593)
- Rhizopus delemar (strain RA 99-880 / ATCC MYA-4621 / FGSC 9543 / NRRL 43880) (Mucormycosis agent) (Rhizopus arrhizus var. delemar): CHS1 (I1BJ58)
- Rhizopus oligosporus (Rhizopus microsporus var. oligosporus): CHS1 (P30594), CHS2 (P30595)
- Saccharomyces cerevisiae (strain ATCC 204508 / S288c) (Baker's yeast): CHS1 (P08004), CHS2 (P14180), CHS3 (P29465)
- Saprolegnia monoica: CHS (P48017)
- Schizophyllum commune (Split gill fungus): CHS1 (P30596)
- Schizosaccharomyces pombe (strain 972 / ATCC 24843) (Fission yeast): chs1 (P30597)
- Tuber uncinatum (Burgundy truffle): CHS1 (P55003)
- Verticillium dahliae (strain VdLs.17 / ATCC MYA-4575 / FGSC 10137) (Verticillium wilt): CHS1 (G2XEK6), CHS2 (G2XJ47), CHS3 (G2WY98), CHS4 (G2WYP9), CHS5 (G2WS86), CHS7 (G2WS43), CHS8 (G2X5A0), CHS6 (G2WS87)
- Xylohypha bantiana: CHS1 (P30603), CHS2 (P30604)
- Zymoseptoria tritici (strain CBS 115943 / IPO323) (Speckled leaf blotch fungus) (Septoria tritici): CHS5 (F9X2Z5)
